Glycolysis/Gluconeogenesis in Escherichia coli UTI89
Subsystem of iUTI89_1310, a genome-scale metabolic model of Escherichia coli UTI89. It holds 22 reactions and 32 genes.

1. Enolase (ENO), EC 4.2.1.11
   D-Glycerate 2-phosphate <-> H2O + Phosphoenolpyruvate  (cytosol)
   Genes: eno

2. Pyruvate kinase (PYK), EC 2.7.1.40
   ADP + H+ + Phosphoenolpyruvate -> ATP + Pyruvate  (cytosol)
   Genes: pykA or pykF

3. Pyruvate dehydrogenase (PDH), EC 1.8.1.4, 1.2.1.51, 1.2.4.1, 2.3.1.12
   CoA + NAD+ + Pyruvate -> Acetyl-CoA + CO2 + NADH  (cytosol)
   Genes: aceE and aceF and lpdA

4. Phosphoenolpyruvate synthase (PPS), EC 2.7.9.2
   ATP + H2O + Pyruvate -> AMP + 2 H+ + Phosphoenolpyruvate + Phosphate  (cytosol)
   Genes: ppsA

5. Glucose-1-phosphatase (G1PPpp), EC 3.1.3.10
   D-Glucose 1-phosphate + H2O -> D-Glucose + Phosphate  (periplasm)
   Genes: agp

6. Phosphoglycerate mutase (PGM), EC 5.4.2.1, 5.4.2.11, 5.4.2.12
   D-Glycerate 2-phosphate <-> 3-Phospho-D-glycerate  (cytosol)
   Genes: yibO or gpmB or gpmA

7. Phosphoglycerate kinase (PGK), EC 2.7.2.3
   3-Phospho-D-glycerate + ATP <-> 3-Phospho-D-glyceroyl phosphate + ADP  (cytosol)
   Genes: pgk

8. Glyceraldehyde-3-phosphate dehydrogenase (GAPD), EC 1.2.1.12, 1.2.1.59
   Glyceraldehyde 3-phosphate + NAD+ + Phosphate <-> 3-Phospho-D-glyceroyl phosphate + H+ + NADH  (cytosol)
   Genes: gapA

9. Fructose 6-phosphate aldolase (F6PA), EC 4.1.2
   D-Fructose 6-phosphate <-> Dihydroxyacetone + Glyceraldehyde 3-phosphate  (cytosol)
   Genes: UTI89_C0828 or talC

10. Fructose-bisphosphate aldolase (FBA), EC 4.1.2.13
   D-Fructose 1,6-bisphosphate <-> Dihydroxyacetone phosphate + Glyceraldehyde 3-phosphate  (cytosol)
   Genes: UTI89_C2371 or ydjI or fba

11. Triose-phosphate isomerase (TPI), EC 5.3.1.1
   Dihydroxyacetone phosphate <-> Glyceraldehyde 3-phosphate  (cytosol)
   Genes: tpiA

12. Fructose-bisphosphatase (FBP), EC 3.1.3.11
   D-Fructose 1,6-bisphosphate + H2O -> D-Fructose 6-phosphate + Phosphate  (cytosol)
   Genes: glpX or fbp or yggF

13. Phosphofructokinase (PFK), EC 2.7.1.11
   ATP + D-Fructose 6-phosphate -> ADP + D-Fructose 1,6-bisphosphate + H+  (cytosol)
   Genes: pfkA or pfkB

14. Glucose-6-phosphate isomerase (PGI), EC 5.3.1.9
   D-Glucose 6-phosphate <-> D-Fructose 6-phosphate  (cytosol)
   Genes: pgi

15. Glucose-6-phosphate phosphatase (G6PP), EC 3.1.3.9, 3.1.3.58
   D-Glucose 6-phosphate + H2O -> D-Glucose + Phosphate  (cytosol)
   Genes: ybiV

16. Hexokinase (D-glucose:ATP) (HEX1), EC 2.7.1.1, 2.7.1.2
   ATP + D-Glucose -> ADP + D-Glucose 6-phosphate + H+  (cytosol)
   Genes: glk

17. Glycogen phosphorylase (GLCP)
   Glycogen + Phosphate -> D-Glucose 1-phosphate  (cytosol)
   Genes: malP

18. Glucose-1-phosphate adenylyltransferase (GLGC), EC 2.7.7.27
   ATP + D-Glucose 1-phosphate + H+ -> ADPglucose + Diphosphate  (cytosol)
   Genes: glgC

19. Glycogen synthase (ADPGlc) (GLCS1), EC 2.4.1.21
   ADPglucose -> ADP + Glycogen + H+  (cytosol)
   Genes: glgA

20. 1,4-alpha-glucan branching enzyme (glycogen -> bglycogen) (GLBRAN2), EC 2.4.1.18
   Glycogen -> Branching glycogen  (cytosol)
   Genes: glgB

21. Glycogen phosphorylase (GLCP2), EC 2.4.1.1
   Branching glycogen + Phosphate -> D-Glucose 1-phosphate  (cytosol)
   Genes: malP

22. Glycogen debranching enzyme (bglycogen -> glycogen) (GLDBRAN2), EC 2.4.1.18
   Branching glycogen -> Glycogen  (cytosol)
   Genes: glgX